Photosynthesis system II in an organism that the file does not name
Subsystem of OptFlux repository model iAK692, a genome-scale metabolic model of an organism that the file does not name. It holds 26 reactions and 22 genes.

1. SP0621
   4 ubiquinone-8 [cytosol] + 2 plastoquinone-9 [cytosol] => 2 plastoquinol-1 [cytosol] + O2 [cytosol] + 8 H+ [extra_organism]
   Genes: SPLC1_S102020 Closed in the default model.

2. SP0622
   5 ubiquinone-8 [cytosol] + 2 plastoquinone-9 [cytosol] => 2 plastoquinol-1 [cytosol] + O2 [cytosol] + 8 H+ [extra_organism]
   Genes: SPLC1_S207330 Closed in the default model.

3. SP0623
   6 ubiquinone-8 [cytosol] + 2 plastoquinone-9 [cytosol] => 2 plastoquinol-1 [cytosol] + O2 [cytosol] + 8 H+ [extra_organism]
   Genes: SPLC1_S501040 Closed in the default model.

4. SP0624
   7 ubiquinone-8 [cytosol] + 2 plastoquinone-9 [cytosol] => 2 plastoquinol-1 [cytosol] + O2 [cytosol] + 8 H+ [extra_organism]
   Genes: SPLC1_S102690 Closed in the default model.

5. SP0625
   8 ubiquinone-8 [cytosol] + 2 plastoquinone-9 [cytosol] => 2 plastoquinol-1 [cytosol] + O2 [cytosol] + 8 H+ [extra_organism]
   Genes: SPLC1_S010910 Closed in the default model.

6. SP0626
   9 ubiquinone-8 [cytosol] + 2 plastoquinone-9 [cytosol] => 2 plastoquinol-1 [cytosol] + O2 [cytosol] + 8 H+ [extra_organism]
   Genes: SPLC1_S010920 Closed in the default model.

7. SP0627
   10 ubiquinone-8 [cytosol] + 2 plastoquinone-9 [cytosol] => 2 plastoquinol-1 [cytosol] + O2 [cytosol] + 8 H+ [extra_organism]
   Genes: SPLC1_S040420 Closed in the default model.

8. SP0628
   11 ubiquinone-8 [cytosol] + 2 plastoquinone-9 [cytosol] => 2 plastoquinol-1 [cytosol] + O2 [cytosol] + 8 H+ [extra_organism]
   Genes: SPLC1_S205370 Closed in the default model.

9. SP0629
   12 ubiquinone-8 [cytosol] + 2 plastoquinone-9 [cytosol] => 2 plastoquinol-1 [cytosol] + O2 [cytosol] + 8 H+ [extra_organism]
   Genes: SPLC1_S205360 Closed in the default model.

10. SP0630
   13 ubiquinone-8 [cytosol] + 2 plastoquinone-9 [cytosol] => 2 plastoquinol-1 [cytosol] + O2 [cytosol] + 8 H+ [extra_organism]
   Genes: SPLC1_S410810 Closed in the default model.

11. SP0631
   14 ubiquinone-8 [cytosol] + 2 plastoquinone-9 [cytosol] => 2 plastoquinol-1 [cytosol] + O2 [cytosol] + 8 H+ [extra_organism]
   Genes: SPLC1_S102690 Closed in the default model.

12. SP0632
   15 ubiquinone-8 [cytosol] + 2 plastoquinone-9 [cytosol] => 2 plastoquinol-1 [cytosol] + O2 [cytosol] + 8 H+ [extra_organism]
   Genes: SPLC1_S205340 Closed in the default model.

13. SP0633
   16 ubiquinone-8 [cytosol] + 2 plastoquinone-9 [cytosol] => 2 plastoquinol-1 [cytosol] + O2 [cytosol] + 8 H+ [extra_organism]
   Genes: SPLC1_S102090 Closed in the default model.

14. SP0634
   17 ubiquinone-8 [cytosol] + 2 plastoquinone-9 [cytosol] => 2 plastoquinol-1 [cytosol] + O2 [cytosol] + 8 H+ [extra_organism]
   Genes: SPLC1_S205350 Closed in the default model.

15. SP0635
   18 ubiquinone-8 [cytosol] + 2 plastoquinone-9 [cytosol] => 2 plastoquinol-1 [cytosol] + O2 [cytosol] + 8 H+ [extra_organism]
   Genes: SPLC1_S080100 Closed in the default model.

16. SP0636
   19 ubiquinone-8 [cytosol] + 2 plastoquinone-9 [cytosol] => 2 plastoquinol-1 [cytosol] + O2 [cytosol] + 8 H+ [extra_organism]
   Genes: SPLC1_S410800 Closed in the default model.

17. SP0637
   20 ubiquinone-8 [cytosol] + 2 plastoquinone-9 [cytosol] => 2 plastoquinol-1 [cytosol] + O2 [cytosol] + 8 H+ [extra_organism]
   Genes: SPLC1_S510440 Closed in the default model.

18. SP0638
   21 ubiquinone-8 [cytosol] + 2 plastoquinone-9 [cytosol] => 2 plastoquinol-1 [cytosol] + O2 [cytosol] + 8 H+ [extra_organism]
   Genes: SPLC1_S080100 Closed in the default model.

19. SP0639
   22 ubiquinone-8 [cytosol] + 2 plastoquinone-9 [cytosol] => 2 plastoquinol-1 [cytosol] + O2 [cytosol] + 8 H+ [extra_organism]
   Genes: unknown gene Closed in the default model.

20. SP0640
   23 ubiquinone-8 [cytosol] + 2 plastoquinone-9 [cytosol] => 2 plastoquinol-1 [cytosol] + O2 [cytosol] + 8 H+ [extra_organism]
   Genes: SPLC1_S370350 Closed in the default model.

21. SP0641
   24 ubiquinone-8 [cytosol] + 2 plastoquinone-9 [cytosol] => 2 plastoquinol-1 [cytosol] + O2 [cytosol] + 8 H+ [extra_organism]
   Genes: SPLC1_S270240 Closed in the default model.

22. SP0642
   25 ubiquinone-8 [cytosol] + 2 plastoquinone-9 [cytosol] => 2 plastoquinol-1 [cytosol] + O2 [cytosol] + 8 H+ [extra_organism]
   Genes: SPLC1_S051460 Closed in the default model.

23. SP0643
   26 ubiquinone-8 [cytosol] + 2 plastoquinone-9 [cytosol] => 2 plastoquinol-1 [cytosol] + O2 [cytosol] + 8 H+ [extra_organism]
   Genes: SPLC1_S051460 Closed in the default model.

24. SP0644
   27 ubiquinone-8 [cytosol] + 2 plastoquinone-9 [cytosol] => 2 plastoquinol-1 [cytosol] + O2 [cytosol] + 8 H+ [extra_organism]
   Genes: SPLC1_S541690 Closed in the default model.

25. SP0645
   28 ubiquinone-8 [cytosol] + 2 plastoquinone-9 [cytosol] => 2 plastoquinol-1 [cytosol] + O2 [cytosol] + 8 H+ [extra_organism]
   Genes: SPLC1_S190140 Closed in the default model.

26. SP0646
   29 ubiquinone-8 [cytosol] + 2 plastoquinone-9 [cytosol] => 2 plastoquinol-1 [cytosol] + O2 [cytosol] + 8 H+ [extra_organism]
   Genes: SPLC1_S040600 Closed in the default model.

Genes: SPLC1_S102020, SPLC1_S207330, SPLC1_S501040, SPLC1_S102690, SPLC1_S010910, SPLC1_S010920, SPLC1_S040420, SPLC1_S205370, SPLC1_S205360, SPLC1_S410810, SPLC1_S205340, SPLC1_S102090, SPLC1_S205350, SPLC1_S080100, SPLC1_S410800, SPLC1_S510440, SPLC1_S370350, SPLC1_S270240, SPLC1_S051460, SPLC1_S541690, SPLC1_S190140, SPLC1_S040600